L-glutamine degradation
Source: HumanCyc, through Pathway Commons. Organism: Homo sapiens.
These relations were computed from reaction records, so a cited paper may support only one of the underlying steps.

Binary relations derived from the pathway's reactions:
L-glutamine zwitterion is consumed under control of ASNS [PMID 2564390]; GLS2 [PMID 3214421, 10620514, 11015561, 17267261]; GLS [PMID 3214421, 10620514, 10719215, 11015561].
L-glutamine zwitterion is used to produce ammonia; L-glutamate(1-) [PMID 762062, 1460020, 2564390, 3214421, 4348202, 4684686 and 16 more].
ASNS controls production of ammonia; L-glutamate(1-) [PMID 2564390, 2886907].
GLS controls production of ammonia [PMID 10719215]; L-glutamate(1-) [PMID 3214421, 10620514, 10719215, 11015561].
GLS2 controls production of ammonia [PMID 17267261]; L-glutamate(1-) [PMID 3214421, 10620514, 11015561, 17267261].

Genes (3): ASNS, GLS, GLS2
Small molecules (3): L-glutamate(1-); L-glutamine zwitterion; ammonia